bedaquiline
Rattus norvegicus, Comparative Toxicogenomics Database, MeSH C493870

Effects on cell and tissue processes:
- bedaquiline results in increased cell aggregation, in Erythrocytes (PMID 30496736)
- bedaquiline results in increased positive regulation of cytolysis, in Erythrocytes (PMID 30496736)
- bedaquiline affects regulation of cell shape, in Erythrocytes (PMID 30496736)
- bedaquiline affects regulation of cell size, in Erythrocytes (PMID 30496736)
